MNXR100919: B-ketoacyl synthetase (Iso-C15:0)

Reaction: 5 malonyl-CoA (MNXM1106093) + 3-methylbutanoyl-CoA (MNXM1363975) + 10 NADPH (MNXM738702) = 5 CO2 (MNXM13) + Fatty acid (Iso-C15:0) (MNXM163382) + 10 NADP(+) (MNXM5) + 6 CoA (MNXM727276) + 4 H2O (WATER)
Not balanced or not checked.
EC numbers: 2.3.1.41 (beta-ketoacyl-[acyl-carrier-protein] synthase I)

The same reaction in each source database:
- BiGG KAS3 (B-ketoacyl synthetase (Iso-C15:0)): 5 CO2 CO2 + 6 Coenzyme A + 4 H2O H2O + 10 Nicotinamide adenine dinucleotide phosphate + Fatty acid (Iso-C15:0) = 14 H+ + 5 Malonyl CoA C24H33N7O19P3S + 10 Nicotinamide adenine dinucleotide phosphate - reduced + Isovaleryl-CoA
